Pentose phosphate pathway in Leptospira interrogans serogroup Icterohaemorrhagiae serovar copenhageni (strain Fiocruz L1-130)

Class: Carbohydrate degradation

Sub-pathway: D-glyceraldehyde 3-phosphate and beta-D-fructose 6-phosphate from D-ribose 5-phosphate and D-xylulose 5-phosphate (non-oxidative stage)
Step 2 of 3: Transaldolase, gene tal (LIC_11652), UniProt Q72RT8, EC 2.2.1.2
  D-sedoheptulose 7-phosphate + D-glyceraldehyde 3-phosphate = D-erythrose 4-phosphate + beta-D-fructose 6-phosphate [RHEA:17053]
  Location: Cytoplasm
  Evidence for the pathway: by sequence model
